MFHAS1
Type: protein
Organism: Homo sapiens
Identifier: Q9Y4C4
Protein name: Malignant fibrous histiocytoma-amplified sequence 1

Curated causal relations that act on it:
PJA2 (E3 ubiquitin-protein ligase Praja-2) up-regulates the activity of MFHAS1 by ubiquitination.
  Evidence (PMID 28471450; Homo sapiens): These results suggest that the ubiquitylation of MFHAS1 by praja2 has a vital role in M1 macrophage polarization and promotes the transformation of M2 macrophages to M1 macrophages through both the JNK and p38 pathways.